# mitochondrial distribution and morphology protein 12
KEGG ortholog K17765
Symbol: MDM12

Pathways:
Mitophagy - yeast (map04139)

Functional classification:
KEGG Orthology (KO) > Brite Hierarchies > Protein families: genetic information processing > Mitochondrial biogenesis
Mitochondrial biogenesis > Mitochondrial protein import machinery > Endoplasmic reticulum membrane and cytosol > ER-mitochondria encounter structure (ERMES) complex

Genes in model organisms:
Saccharomyces cerevisiae (budding yeast): MDM12
Schizosaccharomyces pombe (fission yeast): mdm12

Cross-references:
TC: 9.A.58.1

References:
Meisinger C et al. The morphology proteins Mdm12/Mmm1 function in the major beta-barrel assembly pathway of mitochondria. EMBO J 26:2229-39 (2007) doi:10.1038/sj.emboj.7601673
